Monoacylglycerol lipase ABHD12 (gene ABHD12, UniProt Q8N2K0, HMDBP11597); also called 2-arachidonoylglycerol hydrolase, Abhydrolase domain-containing protein 12

Organism: Homo sapiens
EC: 3.1.1.-, 3.1.1.23, 3.1.-.-
Specific function: Has 2-arachidonoylglycerol hydrolase activity (By similarity). May be a regulator of endocannabinoid signaling pathways (By similarity).

Reactions
2-Acylglycerol + Water = Glycerol + Fatty acid (experimental data; R01352)

Associated metabolites
Water; Glycerol

Gene Ontology
Cellular component: integral to membrane
Molecular function: acylglycerol lipase activity